DNA-directed RNA polymerase III subunit RPC4 (gene POLR3D, UniProt P05423, HMDBP00736); also called DNA-directed RNA polymerase III subunit D, Protein BN51, RNA polymerase III 47 kDa subunit, RNA polymerase III subunit C4, RPC53 homolog

Organism: Homo sapiens
Type: enzyme
Location: Nucleus
General function: Involved in DNA binding
Specific function: DNA-dependent RNA polymerase catalyzes the transcription of DNA into RNA using the four ribonucleoside triphosphates as substrates. Specific peripheric component of RNA polymerase III which synthesizes small RNAs, such as 5S rRNA and tRNAs. Plays a key role in sensing and limiting infection by intracellular bacteria and DNA viruses. Acts as nuclear and cytosolic DNA sensor involved in innate immune response. Can sense non-self dsDNA that serves as template for transcription into dsRNA. The non-self RNA polymerase III transcripts, such as Epstein-Barr virus-encoded RNAs (EBERs) induce type I interferon and NF- Kappa-B through the RIG-I pathway (By similarity).
Domains: RNA_pol_Rpc4 (PF05132)

Reactions
reaction R00435 (experimental data)
reaction R00441 (experimental data)
reaction R00442 (experimental data)
reaction R00443 (experimental data)

Pathways
Cytosolic DNA-sensing pathway (map04623); Epstein-Barr virus infection (map05169); Purine metabolism (map00230); Pyrimidine metabolism (map00240); RNA polymerase (map03020)

Associated metabolites
Cytidine triphosphate; Pyrophosphate; Uridine triphosphate; Adenosine triphosphate; Guanosine triphosphate; Phosphate

Gene Ontology
Biological process: positive regulation of interferon-beta production; innate immune response; defense response to virus; termination of RNA polymerase III transcription; transcription elongation from RNA polymerase III promoter; positive regulation of innate immune response
Cellular component: nucleoplasm; DNA-directed RNA polymerase III complex
Component: nuclear part; dna-directed rna polymerase iii complex; nucleoplasm part; organelle part; intracellular organelle part
Function: catalytic activity; dna-directed rna polymerase activity; nucleic acid binding; dna binding; transferase activity, transferring phosphorus-containing groups; nucleotidyltransferase activity; binding; transferase activity; rna polymerase activity
Molecular function: DNA-directed RNA polymerase activity; DNA binding
Process: metabolic process; biosynthetic process; macromolecule biosynthetic process; cellular macromolecule biosynthetic process; transcription from rna polymerase iii promoter; transcription, dna-dependent; transcription

References
PMID 15489334, PMID 17081983, PMID 3683386, PMID 12391170, PMID 11279001, PMID 19631370, PMID 19609254